# (6S)-6beta-Hydroxy-1,4,5,6-tetrahydronicotinamide-adenine dinucleotide
KEGG compound C04856
Also called: (S)-NADH-hydrate; (S)-NADHX; (6S)-6-Hydroxy-1,4,5,6-tetrahydronicotinamide-adenine dinucleotide; 6beta-Hydroxy-1,4,5,6-tetrahydronicotinamide-adenine dinucleotide

Properties:
* Formula: C21H31N7O15P2
* Exact mass: 683.1353
* Mol weight: 683.46

Reactions:
* ATP + (6S)-6beta-Hydroxy-1,4,5,6-tetrahydronicotinamide-adenine dinucleotide <=> ADP + Orthophosphate + NADH (R00129, EC 4.2.1.93)
* ADP + (6S)-6beta-Hydroxy-1,4,5,6-tetrahydronicotinamide-adenine dinucleotide <=> AMP + Orthophosphate + NADH (R10267, EC 4.2.1.136)
* (6R)-6beta-Hydroxy-1,4,5,6-tetrahydronicotinamide-adenine dinucleotide <=> (6S)-6beta-Hydroxy-1,4,5,6-tetrahydronicotinamide-adenine dinucleotide (R10280, EC 5.1.99.6)

Cross-references:
* PubChem: 7411
* PDB-CCD: NAX[PDBj]
* NIKKAJI: J2.756.245K
